Pathway figure: Proposed model for the role of lncRNAs in RB pathway
Paper: Long Non-Coding RNAs Embedded in the Rb and p53 Pathways. Murugan Subramanian, et al. Cancers (Basel). 2013 Dec;5(4):1655-1675. PMC3875959, F3
Candidate Homo sapiens genes, from OCR of the figure and alias matching: CCND1, CDK6, MIR675, H19
Candidate Mus musculus genes, from OCR of the figure and alias matching: Ccnd1, Cdk6, H19

Caption: Proposed model for the role of lncRNAs in RB pathway. Cyclins and CDKs are key players in cell cycle regulation. The promoter associated non-coding RNA CCND1 (ncRNA CCND1) functions as a transcription factor regulator. NcRNA CCND1 is induced upon DNA damage and negatively regulates the expression of Cyclin D1. The ncRNA CCND1 along with TLS inhibits the coactivator, CBP/p300 to inhibit the transcription of CCND1 in its promoter. The lncRNA gadd7 induced by DNA damage destabilizes the CDK6 mRNA by interacting with TDP-43. TDP-43 is important for stability of CDK6 mRNA. CDK4/6-Cyclin Ds phosphorylates the RB and activates E2F which regulates the expression of several proteins that promote the S phase entry. H19 lncRNA transcribed by E2F from H19 locus is processed to yield miR-675, which regulates the translation of RB mRNA. E2F1 transcriptionally activates ANRIL, which consequently represses the expression of p16INK4 family members, and thus alleviates p53 and pRB signaling pathways in response to the DNA damage. ANRIL repress p16INK4 by interaction with PRC2 complex at the INK4 locus.
